Pathway: biotin biosynthesis
Organism: Citrobacter koseri (strain ATCC BAA-895 / CDC 4225-83 / SGSC4696)

Class: Cofactor biosynthesis

Member: 8-amino-7-oxononanoate synthase, gene bioF (CKO_02352), UniProt A8AJ11, EC 2.3.1.47
  6-carboxyhexanoyl-[ACP] + L-alanine + H(+) = (8S)-8-amino-7-oxononanoate + holo-[ACP] + CO2 [RHEA:42288]
  Cofactors: pyridoxal 5'-phosphate
  Evidence for the pathway: by sequence model
Member: Pimeloyl-[acyl-carrier protein] methyl ester esterase, gene bioH (CKO_04834), UniProt A8AQW5, EC 3.1.1.85
  6-carboxyhexanoyl-[ACP] methyl ester + H2O = 6-carboxyhexanoyl-[ACP] + methanol + H(+) [RHEA:42700]
  Location: Cytoplasm
  Function: The physiological role of BioH is to remove the methyl group introduced by BioC when the pimeloyl moiety is complete. It allows to synthesize pimeloyl-ACP via the fatty acid synthetic pathway through the hydrolysis of the ester bonds of pimeloyl-ACP esters.
  Evidence for the pathway: by sequence model

Sub-pathway: biotin from 7,8-diaminononanoate
Step 2 of 2: Biotin synthase, gene bioB (CKO_02353), UniProt A8AJ12, EC 2.8.1.6
  (4R,5S)-dethiobiotin + (sulfur carrier)-SH + 2 reduced [2Fe-2S]-[ferredoxin] + 2 S-adenosyl-L-methionine = (sulfur carrier)-H + biotin + 2 5'-deoxyadenosine + 2 L-methionine + 2 oxidized [2Fe-2S]-[ferredoxin] [RHEA:22060]
  Cofactors: [4Fe-4S] cluster, [2Fe-2S] cluster
  Function: Catalyzes the conversion of dethiobiotin (DTB) to biotin by the insertion of a sulfur atom into dethiobiotin via a radical-based mechanism.
  Evidence for the pathway: by sequence model
